MNXR119350: reaction in the MetaNetX namespace

Reaction: S-adenosyl-L-homocysteine (MNXM1102167) + tetracenomycin B3 (MNXM3364) = S-adenosyl-L-methionine (MNXM1363767) + H(+) (MNXM1) + tetracenomycin D3 (MNXM4113)
Mass and charge balanced.
Compounds:
- S-adenosyl-L-homocysteine (MNXM1102167; chebi:57856), C14H20N6O5S, charge 0, SMILES NC1=NC=NC2=C1N=CN2[C@@H]1O[C@H](CSCC[C@H]([NH3+])C(=O)[O-])[C@@H](O)[C@H]1O
- tetracenomycin B3 (MNXM3364; chebi:32200), C21H14O8, charge 0, SMILES COC1=CC2=C(C(=O)C3=C(O)C4=C(C)C(C(=O)O)=C(O)C=C4C=C3C2=O)C(O)=C1
- S-adenosyl-L-methionine (MNXM1363767; chebi:59789), C15H23N6O5S, charge 1, SMILES C[S+](CC[C@H]([NH3+])C(=O)[O-])C[C@H]1O[C@@H](N2C=NC3=C2N=CN=C3N)[C@H](O)[C@@H]1O
- H(+) (MNXM1; mnx:PROTON), H, charge 1, SMILES [H+]
- tetracenomycin D3 (MNXM4113; chebi:77990), C20H10O8, charge -2, SMILES CC1=C2C(=CC(O)=C1C(=O)[O-])C=C1C(=O)C3=C(C(=O)C1=C2O)C(O)=CC([O-])=C3
EC numbers: 2.1.1

The same reaction in each source database:
- MetaCyc RXN-15409: S-adenosyl-L-methionine + tetracenomycin D3 => tetracenomycin B3 + S-adenosyl-L-homocysteine
- ModelSEED rxn45857: S-Adenosyl-L-methionine + Tetracenomycin D3 = S-Adenosyl-homocysteine + H+ + Tetracenomycin B3
